Curated chemical-gene interactions, Comparative Toxicogenomics Database
Organism: Mus musculus

Effects on cell and tissue processes:
- the compound results in decreased cell death, in Connective Tissue, Cell Line (PMID 20650509)
- the compound results in decreased DNA synthesis involved in DNA replication, in Connective Tissue, Cell Line (PMID 20650509)

Compound: poly(isobutyl methacrylate) (MeSH C008968)
